microRNA: hsa-miR-579-3p
Species: Homo sapiens
Database: miRTarBase
Content: experimentally tested microRNA to target interactions; genes are those of the organism named

Repressed targets with strong evidence (5):
- BRAF (B-Raf proto-oncogene, serine/threonine kinase): qRT-PCR, Western blot (site CCACTGAAACAAATGAG , GCTTATATGTTAAATTGAA); PMID 27503895
- LGALS8 (galectin 8): ELISA, Luciferase reporter assay, RNA-seq, Western blotting; PMID 32209695
- MMP13 (matrix metallopeptidase 13): Luciferase reporter assay, Western blotting, qRT-PCR, Flow cytometry; PMID 33408506
- RIGI (RNA sensor RIG-I): ELISA, Luciferase reporter assay, RNA-seq, Western blotting; PMID 32209695
- SLCO1B3 (solute carrier organic anion transporter family member 1B3): Luciferase reporter assay, qRT-PCR (site UGAUGCCUUUAAAAAAAAUGAAA); PMID 34031488

Weak evidence from HITS-CLIP, PMID 19536157 (18):
EN2 FCMR FUT9 GPBP1 NCAPG PARD6B RBM41 SEC24A SELENOI SLC5A12 SMIM14 TADA2A TENM1 TMEM72 UFL1 VPS53 YWHAH ZNF264

Weak evidence from HITS-CLIP, PMID 21572407 (1):
TSPAN6

Weak evidence from HITS-CLIP, PMID 23313552 (13):
- CAMKK2 (calcium/calmodulin dependent protein kinase kinase 2)
- COX6A1 (cytochrome c oxidase subunit 6A1)
- COX6A1P2 (COX6A1 pseudogene 2)
- CRAMP1 (cramped chromatin regulator 1)
- ITGBL1 (integrin subunit beta like 1)
- SERINC3 (serine incorporator 3)
- SLC6A5 (solute carrier family 6 member 5)
- STARD7 (StAR related lipid transfer domain containing 7)
- STEEP1 (STING1 ER exit protein 1)
- TMED4 (transmembrane p24 trafficking protein 4)
- ZFAND1 (zinc finger AN1-type containing 1)
- ZNF185 (zinc finger protein 185 with LIM domain)
- ZNF208 (zinc finger protein 208)

Weak evidence from HITS-CLIP, PMID 23824327 (55):
- ADAMTS8 (ADAM metallopeptidase with thrombospondin type 1 motif 8)
- AKIP1 (A-kinase interacting protein 1)
- APP (amyloid beta precursor protein)
- APPL1 (adaptor protein, phosphotyrosine interacting with PH domain and leucine zipper 1)
- ARFGEF2 (ARF guanine nucleotide exchange factor 2)
- AZI2 (5-azacytidine induced 2)
- CD44 (CD44 molecule (IN blood group))
- CDK13 (cyclin dependent kinase 13)
- CDKN2AIP (CDKN2A interacting protein)
- CHD4 (chromodomain helicase DNA binding protein 4)
- CREB1 (cAMP responsive element binding protein 1)
- DCP2 (decapping mRNA 2)
- DPH3 (diphthamide biosynthesis 3)
- EIF4EBP2 (eukaryotic translation initiation factor 4E binding protein 2)
- EPHB1 (EPH receptor B1)
- FAAP24 (FA core complex associated protein 24)
- FAM13B (family with sequence similarity 13 member B)
- FBXW8 (F-box and WD repeat domain containing 8)
- GPR26 (G protein-coupled receptor 26)
- GTF2H5 (general transcription factor IIH subunit 5)
- HLA-DRB1 (major histocompatibility complex, class II, DR beta 1)
- LRATD2 (LRAT domain containing 2)
- LZIC (leucine zipper and CTNNBIP1 domain containing)
- MAP3K2 (mitogen-activated protein kinase kinase kinase 2)
- MAP3K7 (mitogen-activated protein kinase kinase kinase 7)
- MAPK14 (mitogen-activated protein kinase 14)
- MDC1 (mediator of DNA damage checkpoint 1)
- MDGA2 (MAM domain containing glycosylphosphatidylinositol anchor 2)
- MEAK7 (MTOR associated protein MEAK7)
- MIEF1 (mitochondrial elongation factor 1)
- NAV2 (neuron navigator 2)
- NLK (nemo like kinase)
- PAK4 (p21 (RAC1) activated kinase 4)
- PCLAF (PCNA clamp associated factor)
- PKIA (cAMP-dependent protein kinase inhibitor alpha)
- PNRC1 (proline rich nuclear receptor coactivator 1)
- PPP2R1B (protein phosphatase 2 scaffold subunit Abeta)
- PRDM10 (PR/SET domain 10)
- RBBP4 (RB binding protein 4, chromatin remodeling factor)
- SAMD12 (sterile alpha motif domain containing 12)
- SETD5 (SET domain containing 5)
- SHMT1 (serine hydroxymethyltransferase 1)
- SIX6 (SIX homeobox 6)
- SLC30A6 (solute carrier family 30 member 6)
- SLC41A1 (solute carrier family 41 member 1)
- TBCA (tubulin folding cofactor A)
- TMEM236 (transmembrane protein 236)
- TNFSF8 (TNF superfamily member 8)
- TRAPPC13 (trafficking protein particle complex subunit 13)
- YAE1 (YAE1 maturation factor of ABCE1)
- ZBTB7A (zinc finger and BTB domain containing 7A)
- ZCCHC2 (zinc finger CCHC-type containing 2)
- ZNF362 (zinc finger protein 362)
- ZNF514 (zinc finger protein 514)
- ZNF616 (zinc finger protein 616)

Weak evidence from HITS-CLIP, PMID 27418678 (10):
ACER3, BASP1, CYFIP2, DMXL1, FZD2, GSKIP, REEP5, SEMA3E, TMEM233, UQCRFS1

Weak evidence from HITS-CLIP, PMID 28735896 (1):
- MAML3 (mastermind like transcriptional coactivator 3)

Weak evidence from PAR-CLIP, PMID 20371350 (10):
EIF2S3, FANCF, GLO1, HSPA1B, MAP3K21, MSL2, RCC2, RO60, ZCCHC14, ZNF107

Weak evidence from PAR-CLIP, PMID 21572407 (7):
- RSRC1 (arginine and serine rich coiled-coil 1)
- FBXW7 (F-box and WD repeat domain containing 7)
- PHIP (PHIP subunit of CUL4-Ring ligase complex)
- MAPK6 (mitogen-activated protein kinase 6)
- CALM1 (calmodulin 1)
- BRAP (BRCA1 associated protein)
- SLC35D4 (solute carrier family 35 member D4)

Weak evidence from PAR-CLIP, PMID 22012620 (14):
- ACSS3 (acyl-CoA synthetase short chain family member 3)
- ANKRD50 (ankyrin repeat domain 50)
- CCDC25 (coiled-coil domain containing 25)
- MAGEL2 (MAGE family member L2)
- MDM2 (MDM2 proto-oncogene)
- MPZL3 (myelin protein zero like 3)
- NDFIP2 (Nedd4 family interacting protein 2)
- PLEK (pleckstrin)
- PPIL3 (peptidylprolyl isomerase like 3)
- SSC5D (scavenger receptor cysteine rich family member with 5 domains)
- SYNM (synemin)
- TMLHE (trimethyllysine hydroxylase, epsilon)
- TPR (translocated promoter region, nuclear basket protein)
- ZNF331 (zinc finger protein 331)

Weak evidence from PAR-CLIP, PMID 22100165 (11):
ANKRD17 BTD CRACD DEK DIP2C-AS1 LBR MED21 PGLS PRKAA2 SANBR SMIM10

Weak evidence from PAR-CLIP, PMID 22291592 (2):
- ARL6IP6 (ARF like GTPase 6 interacting protein 6)
- IPO7 (importin 7)

Weak evidence from PAR-CLIP, PMID 23446348 (4):
- RAN (RAN, member RAS oncogene family)
- AKAP8 (A-kinase anchoring protein 8)
- INSYN1 (inhibitory synaptic factor 1)
- ZNF507 (zinc finger protein 507)

Weak evidence from PAR-CLIP, PMID 23592263 (6):
TGOLN2 OLIG3 KLF10 RNF11 SPTY2D1 SMIM12

Weak evidence from PAR-CLIP, PMID 24398324 (2):
SNRPB2 RBM12B

Weak evidence from PAR-CLIP, PMID 26701625 (2):
RNASEL DDAH1

Weak evidence from PAR-CLIP, PMID 27292025 (3):
ZBTB34, TMEM63C, TAF8
